AAH1, adenine deaminase (Saccharomyces cerevisiae S288c)

Lipid-related gene in the LIPID MAPS Proteome Database (LMP007535). Gene ID 855581. UniProt P53909.

Synonyms: -
Alternate names: adenine deaminase
EC Number: 3.5.4.2
Biophysicochemical Properties: Kinetic parameters: KM=55 uM for adenine {ECO:0000269 PubMed:18673302}; pH dependence: Optimum pH is 7.0. {ECO:0000269 PubMed:18673302}; Temperature dependence: Optimum temperature is 30-37 degrees Celsius. {ECO:0000269 PubMed:18673302};
Catalytic Activity: Adenine + H(2)O = hypoxanthine + NH(3). {ECO:0000255 HAMAP-Rule:MF_03145}.
Cofactor: Name=Zn(2+); Xref=ChEBI:CHEBI:29105; Evidence={ECO:0000255 HAMAP-Rule:MF_03145}; Note=Binds 1 zinc ion per subunit. {ECO:0000255 HAMAP- Rule:MF_03145};
Function: Catalyzes the hydrolytic deamination of adenine to hypoxanthine. Plays an important role in the purine salvage pathway and in nitrogen catabolism. Also exhibits a low activity towards N(6)-substituted adenines that are commonly known as the plant hormones cytokinins. {ECO:0000255 HAMAP-Rule:MF_03145, ECO:0000269 PubMed:14643670, ECO:0000269 PubMed:1577682, ECO:0000269 PubMed:17517885, ECO:0000269 PubMed:18673302}.
Induction: Reduced when grown in a poor nitrogen source medium and strongly down-regulated when cells enter quiescence under nutrient-limiting conditions. {ECO:0000269 PubMed:1577682}.
Ptm: Probably ubiquitinated when cells enter quiescence in response to nutrient limitation, since it is specifically degraded via a process requiring the F-box protein SAF1 and components of the SKP1-Cullin-F-box complex. {ECO:0000269 PubMed:17517885}.
Similarity: Belongs to the adenosine and AMP deaminases family. Adenine deaminase type 2 subfamily. {ECO:0000255 HAMAP- Rule:MF_03145}.
Subcellular Location: Cytoplasm {ECO:0000255 HAMAP-Rule:MF_03145, ECO:0000269 PubMed:14562095}. Nucleus {ECO:0000255 HAMAP- Rule:MF_03145, ECO:0000269 PubMed:14562095}.
KEGG pathways: Purine metabolism
BioCyc pathways: salvage pathways of adenine, hypoxanthine and their nucleosides
Reactome pathways: Purine salvage
GO function: adenine deaminase activity (IGI)
GO process: Fzinc ion binding (IEA); adenine catabolic process (IGI); hypoxanthine salvage (IDA); nucleotide metabolic process (IEA); purine ribonucleoside monophosphate biosynthetic process (IEA); purine-containing compound salvage (IDA)
GO component: cytoplasm (IEA); nucleus (IEA)
Domains: Adenine deaminase type 2; Adenosine/AMP deaminase active site; Adenosine/AMP deaminase domain; Adenosine/adenine deaminase